Text mining of the figure suggests these Homo sapiens genes: S100A16, SCPEP1, LUM, ALCAM, TMSB10, LPXN, TOMM40, EHD4, GLRX, CALD1, RPN2, NDRG1, HSD17B12, S100P, S100A1
Text mining of the figure suggests these Mus musculus genes: S100a16, Scpep1, Lum, Alcam, Tmsb10, Lpxn, Tomm40, Ehd4, Glrx, Cald1, Rpn2, Ndrg1, Hsd17b12, S100a1

Caption: The fifteen most up-regulated and down-regulated proteins produced by a 28-day exposure to 10 µM of the Rho-kinase inhibitor Y-27632 (a). An IPA® protein pathway analysis suggested a molecular network with the highest number of focus molecules (focus molecules 26, score 59) (b). This network was predicted to connect to organismal abnormalities and cancer. Error bars indicate 95% confidence intervals (n = 3).
Paper: Rho-kinase inhibitor Y-27632 and hypoxia synergistically enhance chondrocytic phenotype and modify S100 protein profiles in human chondrosarcoma cells. Juha Piltti, et al. Sci Rep. 2017;7:3708. PMC5473921, F2
Pathway figure: Network of organismal abnormalities and cancer
